Metabolic effects of PD-1 ablation or blockade in effector (Teff) and regulatory (Treg) T cells
Effects of PD-1 Signaling on Immunometabolic Reprogramming. Vassiliki A. Boussiotis, et al. Immunometabolism. ;4(2):e220007. PMC8975241, F2

(A) PD-1 inhibits the effector function of Teff cells which is restored by PD-1 genetic ablation or blockade, promoting activation of the PI3K/Akt/mTOR pathway and glycolysis. (B) PD-1 blockade or ablation enhances the suppressive function of Treg, possibly, by downregulating the PI3K/Akt/mTOR pathway and glycolysis and promoting mitochondrial activity and spare respiratory capacity (SRC). (C) Highly glycolytic tumors produce high levels of lactic acid (lactate) in the TME. Lactate is uptaken mainly by Treg cells expressing monocarboxylate transporter 1 (MCT1) and converted into phosphoenol pyruvate (PEP) leading to increased calcium (Ca2+) in the cytoplasm, NFATc1 translocation into the nucleus and upregulation of PD-1 expression. PD-1 blockade under conditions leading to this metabolic adaptation in Treg cells enhances Treg suppressive function resulting in resistance to PD-1 blockade therapy.

Possible Homo sapiens genes, matched automatically to the figure's text: MTOR, SRC, NFATC1
Possible Mus musculus genes, matched automatically to the figure's text: Mtor, Src, mct1, Nfatc1
